Organism: Rattus norvegicus
Source: iPTMnet
Note: the organism is that of the substrates

Substrates (phosphorylation sites) (1):
- Pdha1 (pyruvate dehydrogenase E1 subunit alpha 1): S293 (UniProt); S300 (UniProt); PMID 19341700

Enzyme: PDK2
